Pathway: (R)-pantothenate biosynthesis
Organism: Bacillus mycoides (strain KBAB4) (Bacillus weihenstephanensis)

Class: Cofactor biosynthesis

Sub-pathway: (R)-pantoate from 3-methyl-2-oxobutanoate
Step 1 of 2: 3-methyl-2-oxobutanoate hydroxymethyltransferase, gene panB (BcerKBAB4_1464), UniProt A9VME9, EC 2.1.2.11
  (6R)-5,10-methylene-5,6,7,8-tetrahydrofolate + 3-methyl-2-oxobutanoate + H2O = 2-dehydropantoate + (6S)-5,6,7,8-tetrahydrofolate [RHEA:11824]
  Cofactors: Mg(2+)
  Location: Cytoplasm
  Function: Catalyzes the reversible reaction in which hydroxymethyl group from 5,10-methylenetetrahydrofolate is transferred onto alpha-ketoisovalerate to form ketopantoate.
  Evidence for the pathway: by sequence model

Sub-pathway: beta-alanine from L-aspartate
Step 1 of 1: Aspartate 1-decarboxylase, gene panD (BcerKBAB4_1466), UniProt A9VMF1, EC 4.1.1.11
  L-aspartate + H(+) = beta-alanine + CO2 [RHEA:19497]
  Cofactors: pyruvate
  Location: Cytoplasm
  Function: Catalyzes the pyruvoyl-dependent decarboxylation of aspartate to produce beta-alanine.
  Evidence for the pathway: by sequence model

Sub-pathway: (R)-pantothenate from (R)-pantoate and beta-alanine
Step 1 of 1: Pantothenate synthetase, gene panC (BcerKBAB4_1465), UniProt A9VMF0, EC 6.3.2.1
  (R)-pantoate + beta-alanine + ATP = (R)-pantothenate + AMP + diphosphate + H(+) [RHEA:10912]
  Location: Cytoplasm
  Function: Catalyzes the condensation of pantoate with beta-alanine in an ATP-dependent reaction via a pantoyl-adenylate intermediate.
  Evidence for the pathway: by sequence model
